Pathways for HMP-P, PLP biosynthesis
Functional characterization of the HMP-P synthase of Legionella pneumophila (Lpg1565). Michael D. Paxhia, et al. Mol Microbiol. ;115(4):539-553. PMC8026769, F1

A) Two biosynthetic routes for the synthesis of thiamine pyrophosphate (TPP) are schematically represented with a focus on the source of HMP-P. Gene products are indiecatead by the reactions they catalyze. Those depicted in blue are present in S. enterica and not L. pnuemophila. Those in red, are found in L. pnuemophila and other organisms as described in the text. In S. enterica, ThiC converts 5’-aminoimidizole ribotide (AIR) into HMP-P, while Thi5 synthesizes HMP-P from histidine and a B6 vitamer. Incorporation of atoms derived from histidine and the B6 vitamer into HMP-P are shown (, , ). B) Two pathways for PLP biosynthesis are schematically represented with emphasis on the final steps. Enzymes belonging to the DXP-dependent pathway are highlighted in red, and exemplified by S. enterica. PdxH is present in many organisms as part of a salvage pathway and its presence does not indicate the DXP-dependent pathway is present. The enzymes of the DXP-independent pathway are highlighted in green and exemplified by S. cerevisiae (Snz/Sno) and B. subtilis (PdxS/PdxT). C) Organization of the thiamine biosynthetic locus in L. pneumophila. The putative annotations and locus tags for coding regions homologous with other thiamine biosynthetic enzymes are shown. The TPP riboswitch in the 5’UTR of lpg1565 is indicated (). Abbreviations: 3-amino-1-hydroxyacetone phosphate, AHAP; deoxyxyulose-5-phosphate, DXP; glutamine, Gln; ribose-5’-phosphate, R5P; glyceraldehyde-3-phosphate, G3P; pyridoxine-5’-phosphate, PNP; pyridoxal-5’-phosphate, PLP; 5’-aminoimidizole ribotide, AIR; 2-methyl-4-amino-5-hydroxymethylpyrimidine, HMP; 4-amino-5-hydroxymethylpyrimidine phosphate, HMP-P; 4-amino-5-hydroxymethylpyrimidine diphosphate, HMP-PP; 4-methyl-5-β-hydroxyethylthiazole, THZ; 4-methyl-5-β-hydroxyethylthiazole phosphate, THZ-P; thiamine, Thi; thiamine diphosphate, TPP; thiamine phosphate, TMP.
